Assimilation of 13NH3 gas into the glutamine synthetase—glutamate synthase pathway provides a source of ‘new’ nitrogen in leaf amino acid biosynthesis
Defense Priming in Nicotiana tabacum Accelerates and Amplifies ‘New’ C/N Fluxes in Key Amino Acid Biosynthetic Pathways. Nils Hanik, et al. Plants (Basel). 2020 Jul;9(7):851. PMC7411752, F9
